Nav1: innate immunity interactions
Curated in InnateDB. Organism: Mus musculus.

- Nav1 physically interacts with Stat3 (physical interaction; Nav1 dna). chromatin immunoprecipitation assays, fibroblast, embryonic fibroblast cell line, PMID 18065416